Organism: Staphylococcus aureus (strain NCTC 8325 / PS 47)

Sub-pathway: chorismate from D-erythrose 4-phosphate and phosphoenolpyruvate
Step 2 of 7: 3-dehydroquinate synthase, gene aroB (SAOUHSC_01482), UniProt Q2FYH0, EC 4.2.3.4
  7-phospho-2-dehydro-3-deoxy-D-arabino-heptonate = 3-dehydroquinate + phosphate [RHEA:21968]
  Cofactors: Co(2+), Zn(2+), NAD(+)
  Location: Cytoplasm
  Function: Catalyzes the conversion of 3-deoxy-D-arabino-heptulosonate 7-phosphate (DAHP) to dehydroquinate (DHQ).
  Evidence for the pathway: by sequence model
Step 3 of 7: 3-dehydroquinate dehydratase, gene aroD (SAOUHSC_00832), UniProt Q2G002, EC 4.2.1.10
  3-dehydroquinate = 3-dehydroshikimate + H2O [RHEA:21096]
  Function: Involved in the third step of the chorismate pathway, which leads to the biosynthesis of aromatic amino acids. Catalyzes the cis-dehydration of 3-dehydroquinate (DHQ) and introduces the first double bond of the aromatic ring to yield 3-dehydroshikimate.
  Evidence for the pathway: by sequence model
Step 4 of 7: Shikimate dehydrogenase (NADP(+)), gene aroE (SAOUHSC_01699), UniProt Q2FXY1, EC 1.1.1.25
  shikimate + NADP(+) = 3-dehydroshikimate + NADPH + H(+) [RHEA:17737]
  Evidence for the pathway: by sequence model
Step 5 of 7: Shikimate kinase, gene aroK (SAOUHSC_01635), UniProt Q2FY32, EC 2.7.1.71
  shikimate + ATP = 3-phosphoshikimate + ADP + H(+) [RHEA:13121]
  Cofactors: Mg(2+)
  Location: Cytoplasm
  Evidence for the pathway: by sequence model
Step 6 of 7: 3-phosphoshikimate 1-carboxyvinyltransferase, gene aroA (SAOUHSC_01481), UniProt Q05615, EC 2.5.1.19
  3-phosphoshikimate + phosphoenolpyruvate => 5-O-(1-carboxyvinyl)-3-phosphoshikimate + phosphate [RHEA:21256]
  Location: Cytoplasm
  Evidence for the pathway: by sequence model
Step 7 of 7: Chorismate synthase, gene aroC (SAOUHSC_01483), UniProt Q2FYG9, EC 4.2.3.5
  5-O-(1-carboxyvinyl)-3-phosphoshikimate = chorismate + phosphate [RHEA:21020]
  Cofactors: FMNH2
  Evidence for the pathway: by sequence model

Pathway: chorismate biosynthesis (metabolic intermediate biosynthesis) in Staphylococcus aureus (strain NCTC 8325 / PS 47).
